cis-bis(3-aminoflavone)dichloroplatinum(II)
Homo sapiens, Comparative Toxicogenomics Database, MeSH C488623

Cis-bis(3-aminoflavone)dichloroplatinum(II) results in increased expression of mRNA:
- BAX, TP53 (PMID 16012788)
